MNXR194059: reaction in the MetaNetX namespace

Reaction: gibberellin A9 (MNXM1364192) + CO2 (MNXM13) + H2O (WATER) = H(+) (MNXM1) + gibberellin A24 (MNXM733709) + O2 (MNXM735438)
Mass and charge balanced.
Compounds:
- gibberellin A9 (MNXM1364192; chebi:73255), C19H23O4, charge -1, SMILES C=C1C[C@]23C[C@H]1CC[C@H]2[C@@]12CCC[C@@](C)(C(=O)O1)[C@H]2[C@@H]3C(=O)[O-]
- CO2 (MNXM13; chebi:16526), CO2, charge 0, SMILES O=C=O
- H2O (WATER; mnx:WATER), H2O, charge 0, SMILES [H]O[H]
- H(+) (MNXM1; mnx:PROTON), H, charge 1, SMILES [H+]
- gibberellin A24 (MNXM733709; chebi:143957), C20H24O5, charge -2, SMILES C=C1C[C@]23C[C@H]1CC[C@H]2[C@]1(C=O)CCC[C@@](C)(C(=O)[O-])[C@H]1[C@@H]3C(=O)[O-]
- O2 (MNXM735438; chebi:15379), O2, charge 0, SMILES O=O

The same reaction in each source database:
- Rhea 60788: gibberellin A24 + O2 + H(+) = gibberellin A9 + CO2 + H2O
